PPP4R2 (Homo sapiens): relations recorded in Comparative Toxicogenomics Database
This database curates links between chemicals and genes. Its gene-to-gene pairs are inferred by rule, often only because both genes are linked to the same chemical, so the cited papers may not show a direct effect.

PPP4R2 has its expression controlled by NOG [PMID 27188386].
PPP4R2 has its state changed by AQP7 [PMID 11972053, 32406909]; AQP9 [PMID 11972053, 19341753, 32406909]; AS3MT [PMID 28537708, 32406909]; CTSL [PMID 23968587, 32406909]; GSTO1 [PMID 16930657, 32406909]; OGA; PNP [PMID 12928150, 19248796, 32406909]; SLCO1B1 [PMID 16479312, 32406909].
PPP4R2 is affected by 2,2',4,4'-Tetrabromodiphenyl ether [PMID 31675489]; 2,4,6-tribromophenol [PMID 31675489]; 3,3',5,5'-tetrabromobisphenol A [PMID 31675489]; Cuprizon [PMID 34122009]; FR900359 [PMID 37730182]; Resveratrol [PMID 23557933]; aflatoxin B1 [PMID 27153756]; aristolochic acid A [PMID 33212167]; arsenite(3-) [PMID 32406909]; azathioprine [PMID 19192274]; benzo[a]pyrene [PMID 21632981]; benzo[a]pyrene diol epoxide I [PMID 19150397]; benzo[e]pyrene [PMID 30157460]; bisphenol A [PMID 30903817]; cadmium atom [PMID 35301059]; caffeine [PMID 35688186]; cidofovir anhydrous [PMID 25596134]; cisplatin [PMID 25596134]; clodronic acid [PMID 25596134]; clozapine [PMID 34122009]; copper(II) sulfate [PMID 19549813]; coumarin [PMID 35688186]; decabromodiphenyl ether [PMID 31675489]; diazinon [PMID 22964155]; dicrotophos [PMID 28302478].
PPP4R2 is affected by dioxygen [PMID 25596134]; dorsomorphin [PMID 27188386]; doxorubicin [PMID 29803840]; enzyme inhibitor [PMID 23301498]; formaldehyde [PMID 20655997, 23649840]; indometacin [PMID 16984733]; ivermectin [PMID 32959892]; leflunomide [PMID 28988120]; methapyrilene [PMID 30157460]; methotrexate [PMID 19192274]; methylmercury chloride [PMID 28001369]; paracetamol [PMID 21420995]; phenobarbital [PMID 19159669, 23091169]; phenylmercury acetate [PMID 26272509, 27188386]; piroxicam [PMID 19192274]; polychlorobiphenyl [PMID 21334430]; sodium aurothiomalate [PMID 19192274]; sunitinib [PMID 31533062]; valproic acid [PMID 23179753, 24383497, 24935251, 25192806, 26272509, 27188386 and 1 more].
PPP4R2 is in a complex with G3BP1.